Automatic matches of the figure's words to Homo sapiens gene names (unchecked): FASN, TG, IL1B
Automatic matches of the figure's words to Mus musculus gene names (unchecked): Fasn, oh, Tg

Caption: Schematic presentation of methyl brevifolincarboxylate (MBC) effect on NAFLD in vitro.
Paper: Methyl Brevifolincarboxylate Attenuates Free Fatty Acid-Induced Lipid Metabolism and Inflammation in Hepatocytes through AMPK/NF-κB Signaling Pathway. Madamanchi Geethangili, et al. Int J Mol Sci. 2021 Sep;22(18):10062. PMC8469305, F5
Pathway figure: Methyl Brevifolincarboxylate Attenuates Free Fatty Acid-Induced Lipid Metabolism and Inflammation in Hepatocytes through AMPK/NFKB Signaling Pathway
